Relations of Homo sapiens KLF16 in Comparative Toxicogenomics Database, through Pathway Commons

KLF16 is affected by 17beta-estradiol [PMID 23019147, 31614463, 32145629]; Arsenic [PMID 21291286]; FR900359 [PMID 37730182]; N-methyl-4-phenylpyridinium [PMID 24810058]; Resveratrol [PMID 23557933]; acrolein [PMID 32699268]; acrylamide [PMID 32763439]; alpha-pinene [PMID 32699268]; amiodarone [PMID 19774075]; aristolochic acid A [PMID 33212167]; avobenzone [PMID 31016361]; benzo[a]pyrene [PMID 32717239]; benzo[e]pyrene [PMID 30157460]; caffeine [PMID 35688186]; cisplatin [PMID 27594783]; cyclosporin A [PMID 25562108]; diazinon [PMID 22964155]; dicrotophos [PMID 28302478]; ivermectin [PMID 32959892]; methapyrilene [PMID 30157460]; ozone [PMID 32699268, 35430440]; paracetamol [PMID 29067470, 33387578]; sunitinib [PMID 31533062]; valproic acid [PMID 29154799, 37505509]; volatile organic compound [PMID 20823639, 32699268].